Organism: Agrobacterium fabrum (strain C58 / ATCC 33970) (Agrobacterium tumefaciens (strain C58))

Sub-pathway: L-valine from pyruvate
Step 2 of 4: Ketol-acid reductoisomerase (NADP(+)), gene ilvC (Atu2019), UniProt Q8UDV0, EC 1.1.1.86
  (2R)-2,3-dihydroxy-3-methylbutanoate + NADP(+) = (2S)-2-acetolactate + NADPH + H(+) [RHEA:22068]
  (2R,3R)-2,3-dihydroxy-3-methylpentanoate + NADP(+) = (S)-2-ethyl-2-hydroxy-3-oxobutanoate + NADPH + H(+) [RHEA:13493]
  Cofactors: Mg(2+)
  Function: Involved in the biosynthesis of branched-chain amino acids (BCAA). Catalyzes an alkyl-migration followed by a ketol-acid reduction of (S)-2-acetolactate (S2AL) to yield (R)-2,3-dihydroxy-isovalerate. In the isomerase reaction, S2AL is rearranged via a Mg-dependent methyl migration to produce 3-hydroxy-3-methyl-2-ketobutyrate (HMKB). In the reductase reaction, this 2-ketoacid undergoes a metal-dependent reduction by NADPH to yield (R)-2,3-dihydroxy-isovalerate.
  Evidence for the pathway: by sequence model
Step 3 of 4: Dihydroxy-acid dehydratase, gene ilvD (Atu1918), UniProt Q8UE43, EC 4.2.1.9
  (2R)-2,3-dihydroxy-3-methylbutanoate => 3-methyl-2-oxobutanoate + H2O [RHEA:24809]
  (2R,3R)-2,3-dihydroxy-3-methylpentanoate => (S)-3-methyl-2-oxopentanoate + H2O [RHEA:27694]
  Cofactors: [2Fe-2S] cluster, Mg(2+)
  Function: Functions in the biosynthesis of branched-chain amino acids. Catalyzes the dehydration of (2R,3R)-2,3-dihydroxy-3-methylpentanoate (2,3-dihydroxy-3-methylvalerate) into 2-oxo-3-methylpentanoate (2-oxo-3-methylvalerate) and of (2R)-2,3-dihydroxy-3-methylbutanoate (2,3-dihydroxyisovalerate) into 2-oxo-3-methylbutanoate (2-oxoisovalerate), the penultimate precursor to L-isoleucine and L-valine, respectively.
  Evidence for the pathway: by sequence model

Pathway: L-valine biosynthesis (amino-acid biosynthesis) in Agrobacterium fabrum (strain C58 / ATCC 33970) (Agrobacterium tumefaciens (strain C58)).
